Organism: Xylella fastidiosa (strain 9a5c)

Member: Bifunctional protein GlmU, gene glmU (XF_1140), UniProt Q9PE88, EC 2.7.7.23, 2.3.1.157
  alpha-D-glucosamine 1-phosphate + acetyl-CoA = N-acetyl-alpha-D-glucosamine 1-phosphate + CoA + H(+) [RHEA:13725]
  N-acetyl-alpha-D-glucosamine 1-phosphate + UTP + H(+) = UDP-N-acetyl-alpha-D-glucosamine + diphosphate [RHEA:13509]
  Cofactors: Mg(2+)
  Location: Cytoplasm
  Evidence for the pathway: by sequence model
Member: Lipid-A-disaccharide synthase, gene lpxB (XF_1042), UniProt Q9PEI6, EC 2.4.1.182
  a lipid X + a UDP-2-N,3-O-bis[(3R)-3-hydroxyacyl]-alpha-D-glucosamine = a lipid A disaccharide + UDP + H(+) [RHEA:67828]
Member: UDP-3-O-acylglucosamine N-acyltransferase, gene lpxD (XF_1045), UniProt Q9PEI3, EC 2.3.1.191
  a UDP-3-O-[(3R)-3-hydroxyacyl]-alpha-D-glucosamine + a (3R)-hydroxyacyl-[ACP] = a UDP-2-N,3-O-bis[(3R)-3-hydroxyacyl]-alpha-D-glucosamine + holo-[ACP] + H(+) [RHEA:53836]
  Function: Catalyzes the N-acylation of UDP-3-O-acylglucosamine using 3-hydroxyacyl-ACP as the acyl donor. Is involved in the biosynthesis of lipid A, a phosphorylated glycolipid that anchors the lipopolysaccharide to the outer membrane of the cell.
  Evidence for the pathway: by sequence model

Pathway: LPS lipid A biosynthesis (bacterial outer membrane biogenesis) in Xylella fastidiosa (strain 9a5c).
